Organism: Homo sapiens

Complexes listed under this subunit:
[this subunit] x4 [PDB; PDB:2o93, PDB:8r3f, PDB:1owr, PDB:1pzu, PDB:8r07, PDB:8ow4, PDB:1p7h]

Subunit: NFATC2